Chlorambucil
organism not stated, Comparative Toxicogenomics Database, MeSH D002699

Effects on cell and tissue processes:
- Chlorambucil results in increased apoptotic process, in Lymphocytes (PMID 8152273)
- Acetylcysteine inhibits the reaction [Chlorambucil results in decreased cell migration], in Endothelial Cells (PMID 24892517)
- alpha-Linolenic Acid inhibits the reaction [Chlorambucil results in decreased cell migration], in Endothelial Cells (PMID 24892517)
- Chlorambucil results in decreased cell migration, in Endothelial Cells (PMID 24892517)
- alpha-Linolenic Acid inhibits the reaction [Chlorambucil affects regulation of mitochondrial membrane potential], in Endothelial Cells (PMID 24892517)
- Chlorambucil affects regulation of mitochondrial membrane potential, in Endothelial Cells (PMID 24892517)
